Polyunsaturated fatty acid lipoxygenase ALOX15B (gene ALOX15B, UniProt Q8K4F2, HMDBP12178); also called 15-lipoxygenase 2, Arachidonate 15-lipoxygenase B, Arachidonate 15-lipoxygenase type II, Linoleate 13-lipoxygenase 15-LOb, 15-LOX-2, 15-LOX-B

Organism: Rattus norvegicus
EC: 1.13.11.33, 1.13.11.-
Specific function: Non-heme iron-containing dioxygenase that catalyzes the stereo-specific peroxidation of free and esterified polyunsaturated fatty acids (PUFAs) generating a spectrum of bioactive lipid mediators (PubMed:23382512). Inserts a peroxyl group at C15 of arachidonate ((5Z,8Z,11Z,14Z)-eicosatetraenoate) producing (15S)-hydroperoxyeicosatetraenoate/(15S)-HPETE (PubMed:23382512). Also peroxidizes linoleate ((9Z,12Z)-octadecadienoate) to 13-hydroperoxyoctadecadienoate/13-HPODE (PubMed:23382512). Oxygenates arachidonyl derivatives such as 2-arachidonoylglycerol (2-AG) leading to the production and extracellular release of 15-hydroxyeicosatetraenoyl glycerol (15-HETE-G) that acts as a peroxisome proliferator-activated receptor alpha agonist.Has the ability to efficiently class-switch ALOX5 pro-inflammatory mediators into anti-inflammatory intermediates. Participates in the sequential oxidations of DHA ((4Z,7Z,10Z,13Z,16Z,19Z)-docosahexaenoate) to generate specialized pro-resolving mediators (SPMs) resolvin D5 ((7S,17S)-diHPDHA), which can actively downregulate the immune response and have anti-aggregation properties with platelets. In addition to free PUFAs hydrolyzed from phospholipids, it directly oxidizes PUFAs esterified to membrane-bound phospholipids. Has no detectable 8S-lipoxygenase activity on arachidonate but reacts with (8S)-HPETE to produce (8S,15S)-diHPETE. May regulate progression through the cell cycle and cell proliferation. May also regulate cytokine secretion by macrophages and therefore play a role in the immune response. May also regulate macrophage differentiation into proatherogenic foam cells (By similarity).
Domains: PLAT (PF01477), Lipoxygenase (PF00305)

Pathways:
Arachidonic acid metabolism (map00590); hydroperoxy eicosatetraenoic acid biosynthesis; Serotonergic synapse (map04726)

Associated metabolites:
Eicosatetraenoic acid

Gene Ontology:
Biological process: positive regulation of keratinocyte differentiation; cannabinoid biosynthetic process; endocannabinoid signaling pathway; hepoxilin biosynthetic process; arachidonic acid metabolic process; lipoxin A4 biosynthetic process; negative regulation of cell proliferation; positive regulation of chemokine production; linoleic acid metabolic process; lipoxygenase pathway; positive regulation of macrophage derived foam cell differentiation; lipid oxidation; negative regulation of growth; negative regulation of cell cycle; phospholipid metabolic process; positive regulation of peroxisome proliferator activated receptor signaling pathway; lipid metabolic process
Cellular component: focal adhesion; adherens junction; extrinsic to membrane; cytosol; cytoskeleton; membrane; nucleus; plasma membrane
Molecular function: linoleate 9S-lipoxygenase activity; arachidonate 8(S)-lipoxygenase activity; arachidonate 15-lipoxygenase activity; lipoxygenase activity; lipid binding; oxidoreductase activity, acting on single donors with incorporation of molecular oxygen, incorporation of two atoms of oxygen; iron ion binding; calcium ion binding

References:
PMID 23382512